SMU1: innate immunity interactions
Curated in InnateDB. Organism: Homo sapiens.

- BMI1 physically associates with SMU1 (physical association). coimmunoprecipitation, epithelial cell, prostate gland, PMID 24457600